XRRA1 (Homo sapiens): relations recorded in Comparative Toxicogenomics Database
Gene-to-gene relations here were derived automatically, often by joining two papers through a shared chemical. They need not mean that one gene acts on the other.

XRRA1 is affected by Arsenic [PMID 35072517]; CGP 52608 [PMID 28238834]; benzo[a]pyrene [PMID 27901495]; cyclosporin A [PMID 20106945]; doxorubicin [PMID 29803840]; methotrexate [PMID 24449571]; pentanal [PMID 26079696]; sodium arsenite [PMID 34032870]; sunitinib [PMID 31533062]; trichostatin A [PMID 28542535]; urethane [PMID 28818685].
XRRA1 is in a complex with RORA.